MNXR192761: N,N-dimethyl-N'-phenylurea compound,NAD(P)H:oxygen oxidoreductase (formaldehyde-forming)

Reaction: N,N-Dimethyl-N'-phenylurea compound + a reduced ferredoxin [iron-sulfur] cluster + O2 = N-Methyl-N'-phenylurea compound + formaldehyde + an oxidized ferredoxin [iron-sulfur] cluster + H2O
Not balanced or not checked.
EC numbers: 1.14.15.38 (N,N-dimethyl phenylurea N-demethylase)

The same reaction in each source database:
- KEGG R12673 (N,N-dimethyl-N'-phenylurea compound,NAD(P)H:oxygen oxidoreductase (formaldehyde-forming)): N,N-Dimethyl-N'-phenylurea compound + Reduced ferredoxin + Oxygen + H+ <=> N-Methyl-N'-phenylurea compound + Oxidized ferredoxin + Formaldehyde + H2O
